Organism: Homo sapiens
Source: CORUM
Cell line: HEK293T cell
Purification: anti bait coimmunoprecipitation; gst pull down
Reference: PMID 11733498

Subunits (2):
- PAK1 (p21 (RAC1) activated kinase 1): Serine/threonine-protein kinase PAK 1
- RAF1 (Raf-1 proto-oncogene, serine/threonine kinase): RAF proto-oncogene serine/threonine-protein kinase

Complex: PAK1-RAF1 complex
Interaction of RAF1 with PAK1 is necessary for phosphorylation and activation of RAF1. The Raf binding site is located in the carboxyl terminus of the PAK kinase domain and the strength of the association depends on the active conformation of PAK1.
Functions: protein serine/threonine kinase activity; regulation of MAPK cascade
